# G00164 + UDP-D-glucuronate <=> G00165 + UDP
KEGG reaction R10138

Equation
G00164 + UDP-D-glucuronate <=> G00165 + UDP

Pathways
Glycosaminoglycan biosynthesis - heparan sulfate / heparin (map00534)

Enzymes
N-acetylglucosaminyl-proteoglycan 4-beta-glucuronosyltransferase (EC 2.4.1.225)

Orthologs
glucuronyl/N-acetylglucosaminyl transferase EXT1 (EXT1, K02366): human EXT1
glucuronyl/N-acetylglucosaminyl transferase EXT2 (EXT2, K02367): human EXT2
